acetyl-aspartyl-glutamyl-valyl-aspartal
Mus musculus, Comparative Toxicogenomics Database, MeSH C099158

Interactions in context:
- acetyl-aspartyl-glutamyl-valyl-aspartal inhibits the reaction [Quercetin affects the expression of AKT1 protein] (PMID 12826665)
- acetyl-aspartyl-glutamyl-valyl-aspartal inhibits the reaction [Aclarubicin results in increased activity of CASP3 protein] (PMID 16215684)
- acetyl-aspartyl-glutamyl-valyl-aspartal inhibits the reaction [arsenite results in increased activity of CASP3 protein] (PMID 17520061)
- acetyl-aspartyl-glutamyl-valyl-aspartal inhibits the reaction [deoxynivalenol results in increased expression of and results in increased cleavage of CASP3 protein] (PMID 35925383)
- acetyl-aspartyl-glutamyl-valyl-aspartal inhibits the reaction [Doxorubicin results in increased activity of CASP3 protein] (PMID 16215684)
- acetyl-aspartyl-glutamyl-valyl-aspartal inhibits the reaction [Hydrogen Peroxide results in increased activity of CASP3 protein] (PMID 17520061)
- acetyl-aspartyl-glutamyl-valyl-aspartal inhibits the reaction [Masoprocol results in increased activity of CASP3 protein] (PMID 10653524)
- acetyl-aspartyl-glutamyl-valyl-aspartal inhibits the reaction [Mitoxantrone results in increased activity of CASP3 protein] (PMID 16215684)
- acetyl-aspartyl-glutamyl-valyl-aspartal inhibits the reaction [monomethylarsonous acid results in increased activity of CASP3 protein] (PMID 17520061)
- acetyl-aspartyl-glutamyl-valyl-aspartal inhibits the reaction [Quercetin results in increased activity of CASP3 protein] (PMID 12826665)
- acetyl-aspartyl-glutamyl-valyl-aspartal inhibits the reaction [Acetaminophen results in increased expression of DDIT3 protein] (PMID 38042273)
- acetyl-aspartyl-glutamyl-valyl-aspartal inhibits the reaction [Glucose results in increased phosphorylation of EIF2AK2 protein] (PMID 18973755)
- acetyl-aspartyl-glutamyl-valyl-aspartal inhibits the reaction [Glucose results in increased phosphorylation of EIF2S1 protein] (PMID 18973755)
- acetyl-aspartyl-glutamyl-valyl-aspartal inhibits the reaction [deoxynivalenol results in increased activity of GPT protein] (PMID 35925383)
- acetyl-aspartyl-glutamyl-valyl-aspartal inhibits the reaction [deoxynivalenol results in increased expression of and results in increased cleavage of GSDME protein] (PMID 35925383)
- acetyl-aspartyl-glutamyl-valyl-aspartal inhibits the reaction [Acetaminophen results in increased expression of HSPA5 protein] (PMID 38042273)
- acetyl-aspartyl-glutamyl-valyl-aspartal inhibits the reaction [deoxynivalenol results in increased expression of IL18 mRNA] (PMID 35925383)
- acetyl-aspartyl-glutamyl-valyl-aspartal inhibits the reaction [deoxynivalenol results in increased expression of IL1B mRNA] (PMID 35925383)
- acetyl-aspartyl-glutamyl-valyl-aspartal inhibits the reaction [deoxynivalenol results in increased expression of IL6 mRNA] (PMID 35925383)
- acetyl-aspartyl-glutamyl-valyl-aspartal inhibits the reaction [Acetaminophen results in increased expression of LCN2 protein] (PMID 38042273)
- acetyl-aspartyl-glutamyl-valyl-aspartal inhibits the reaction [Homocysteine results in decreased expression of NFE2L2 protein] (PMID 22964297)
- acetyl-aspartyl-glutamyl-valyl-aspartal inhibits the reaction [Acetaminophen results in increased expression of P4HB protein] (PMID 38042273)

Effects on cell and tissue processes:
- acetyl-aspartyl-glutamyl-valyl-aspartal inhibits the reaction [[Acetaminophen co-treated with TNF protein] results in increased apoptotic DNA fragmentation], in Hepatocytes, Cells, Cultured (PMID 12085349)
- acetyl-aspartyl-glutamyl-valyl-aspartal inhibits the reaction [[Acetaminophen co-treated with TNF protein] results in increased apoptotic process], in Hepatocytes, Cells, Cultured (PMID 12085349)
- acetyl-aspartyl-glutamyl-valyl-aspartal inhibits the reaction [Silver Compounds results in decreased blastocyst formation], in Blastocyst (PMID 29964317)
- acetyl-aspartyl-glutamyl-valyl-aspartal inhibits the reaction [Quercetin results in increased cell death], in Cerebral Cortex, Neurons, Cells, Cultured (PMID 12826665)
- acetyl-aspartyl-glutamyl-valyl-aspartal inhibits the reaction [Rotenone promotes the reaction [Wortmannin results in increased cell death]], in Retinal Pigment Epithelium, Cell Line, Transformed (PMID 26847702)
- acetyl-aspartyl-glutamyl-valyl-aspartal inhibits the reaction [Quercetin results in decreased cell population proliferation], in Cerebral Cortex, Neurons, Cells, Cultured (PMID 12826665)
- acetyl-aspartyl-glutamyl-valyl-aspartal inhibits the reaction [Silver Compounds results in decreased embryo implantation], in Blastocyst (PMID 29964317)
- acetyl-aspartyl-glutamyl-valyl-aspartal inhibits the reaction [Silver Compounds results in decreased embryonic cleavage], in Zygote (PMID 29964317)
- acetyl-aspartyl-glutamyl-valyl-aspartal inhibits the reaction [deoxynivalenol results in increased L-aspartate:2-oxoglutarate aminotransferase activity], in Serum (PMID 35925383)
- acetyl-aspartyl-glutamyl-valyl-aspartal inhibits the reaction [Silver Compounds results in increased negative regulation of fertilization], in Oocytes (PMID 29964317)
- acetyl-aspartyl-glutamyl-valyl-aspartal inhibits the reaction [Silver Compounds results in increased negative regulation of oocyte maturation], in Oocytes (PMID 29964317)
- acetyl-aspartyl-glutamyl-valyl-aspartal inhibits the reaction [Acetaminophen results in increased positive regulation of apoptotic process], in Kidney, Kidney Tubules, Proximal (PMID 38042273)
- acetyl-aspartyl-glutamyl-valyl-aspartal inhibits the reaction [Silver Compounds results in increased positive regulation of apoptotic process], in Blastocyst (PMID 29964317)
